CBSS-176299.3.peg.235

Functional roles, each with the reactions it catalyses.

Probable pyrimidine nucleoside transport protein associated with pseudouridine catabolism
  Cytidine [outside] + Na+ [outside] <=> Cytidine [inside] + Na+ [inside] (rxn10857)
  Thymidine [outside] + Na+ [outside] <=> Thymidine [inside] + Na+ [inside] (rxn10892)
  Uridine [outside] + Na+ [outside] <=> Uridine [inside] + Na+ [inside] (rxn10895)

Class: Clustering-based subsystems > Pigment biosynthesis